# 4-hydroxy-3-methoxycinnamoyl-sugar hydrolase
KEGG reaction R07292

## Equation
Feruloyl-polysaccharide + H2O <=> Ferulate + Polysaccharide

## Compounds
* H2O (C00001, H2O)
* Polysaccharide (C00420, C12H22O11(C6H10O5)n)
* Ferulate (C01494, C10H10O4)
* Feruloyl-polysaccharide (C06741)

## Enzymes
* feruloyl esterase (EC 3.1.1.73)
